Text mining of the figure suggests these Homo sapiens genes: SLC1A5, CAD, GLS, IDH2, SIRT4, SLC7A11, PYCR1, SMURF1

Caption: Regulatory mechanism of ammonium metabolism in PCa. This diagram outlines a coordinated network of cellular nutrient metabolism and signaling pathways that support growth and survival. Glucose enters via transporters and undergoes glycolysis, regulated by HK, PFK, and the LKB1-AMPK-Ras axis, yielding pyruvate. Amino acid transporters ASCT2 and SLC7A5 import glutamine and leucine; leucine activates mTORC1 to promote protein synthesis. Glutamine metabolism diverges into multiple pathways: it supports hexosamine biosynthesis (via GFAT), nucleotide synthesis (via CAD for pyrimidines), non-essential amino acid production, and glutathione-mediated redox balance. Converted to glutamate by GLS, it also fuels the TCA cycle, where enzymes including IDH2 and GDH sustain anaplerosis and intermediate turnover, influenced under hypoxia by HIF-1α. Signaling through mTORC1, SirT4, and the Wnt/β-catenin-SMURF1 pathway regulates gene expression and epigenetic modifications. Additionally, non-coding RNAs such as miR-152-3p and SNHG3 fine-tune processes including autophagy and proline metabolism via targets like c-Myc/PI3K, ensuring integrated control of metabolic and proliferative functions. HK, hexokinase; PFK, phosphofructokinase, UDP-GlcNac, Uridine Diphosphate N-Acetylglucosamine; GSH, glutathione; SNHG3, Small Nucleolar RNA Host Gene; ceRNA, competing endogenous RNAs
Paper: Ammonium metabolism rewiring in the prostate cancer microenvironment: Mechanisms and clinical prospects. Zihao Ye, et al. Front Oncol. 2025;15(NA). PMC12571628, F1
Pathway figure: Regulatory mechanism of ammonium metabolism in PCa
